One subsystem of iEC1372_W3110, a genome-scale metabolic model of Escherichia coli str. K-12 substr. W3110: 25 reactions and 22 genes.
The model file names no subsystems; reactions are grouped by the subsystem or pathway that their identifiers have in BiGG, VMH, KEGG or MetaCyc, so a group may be only a fragment of its pathway.

1. Phosphoribosylaminoimidazole carboxylase (mutase rxn), EC 5.4.99.18
   5-amino-1-(5-phospho-D-ribosyl)imidazole-4-carboxylate <=> 5-phosphoribosyl-5-carboxyaminoimidazole  (cytosol)
   Genes: purE [Y7U_RS02680]

2. Aspartate carbamoyltransferase, EC 2.1.3.2
   L-Aspartate + Carbamoyl phosphate => N-Carbamoyl-L-aspartate + H+ + Phosphate  (cytosol)
   Genes: (Y7U_RS22070 and Y7U_RS22075) or Y7U_RS22075

3. Dihydroorotase, EC 3.5.2.3
   (S)-Dihydroorotate + H2O <=> N-Carbamoyl-L-aspartate + H+  (cytosol)
   Genes: Y7U_RS05550

4. CTP synthase (glutamine), EC 6.3.4.2
   ATP + L-Glutamine + H2O + UTP => ADP + CTP + L-Glutamate + 2 H+ + Phosphate  (cytosol)
   Genes: pyrG [Y7U_RS14445]

5. Dihydroorotic acid (menaquinone-8)
   (S)-Dihydroorotate + Menaquinone 8 => Menaquinol 8 + Orotate  (cytosol)
   Genes: Y7U_RS04905

6. Orotate phosphoribosyltransferase, EC 2.4.2.10
   Orotidine 5'-phosphate + Diphosphate <=> Orotate + 5-Phospho-alpha-D-ribose 1-diphosphate  (cytosol)
   Genes: pyrE [Y7U_RS18905]

7. Glutamine phosphoribosyldiphosphate amidotransferase, EC 2.4.2.14
   L-Glutamine + H2O + 5-Phospho-alpha-D-ribose 1-diphosphate => L-Glutamate + Diphosphate + 5-Phospho-beta-D-ribosylamine  (cytosol)
   Genes: Y7U_RS12110

8. Phosphoribosylglycinamide synthase, EC 6.3.4.13
   ATP + Glycine + 5-Phospho-beta-D-ribosylamine <=> ADP + N1-(5-Phospho-D-ribosyl)glycinamide + H+ + Phosphate  (cytosol)
   Genes: Y7U_RS17000

9. GAR transformylase-T, EC 2.1.2.-
   ATP + Formate + N1-(5-Phospho-D-ribosyl)glycinamide => ADP + N2-Formyl-N1-(5-phospho-D-ribosyl)glycinamide + H+ + Phosphate  (cytosol)
   Genes: Y7U_RS09710

10. Phosphoribosylglycinamide formyltransferase, EC 2.1.2.2
   10-Formyltetrahydrofolate + N1-(5-Phospho-D-ribosyl)glycinamide <=> N2-Formyl-N1-(5-phospho-D-ribosyl)glycinamide + H+ + 5,6,7,8-Tetrahydrofolate  (cytosol)
   Genes: purN [Y7U_RS13035]

11. Phosphoribosylformylglycinamidine synthase, EC 6.3.5.3
   ATP + N2-Formyl-N1-(5-phospho-D-ribosyl)glycinamide + L-Glutamine + H2O => ADP + 2-(Formamido)-N1-(5-phospho-D-ribosyl)acetamidine + L-Glutamate + H+ + Phosphate  (cytosol)
   Genes: Y7U_RS13325

12. Phosphoribosylaminoimidazole synthase, EC 6.3.3.1
   ATP + 2-(Formamido)-N1-(5-phospho-D-ribosyl)acetamidine => ADP + 5-amino-1-(5-phospho-D-ribosyl)imidazole + 2 H+ + Phosphate  (cytosol)
   Genes: Y7U_RS13030

13. Phosphoribosylaminoimidazole carboxylase, EC 6.3.4.18
   5-amino-1-(5-phospho-D-ribosyl)imidazole + ATP + Bicarbonate => 5-phosphoribosyl-5-carboxyaminoimidazole + ADP + H+ + Phosphate  (cytosol)
   Genes: Y7U_RS02675

14. Phosphoribosylaminoimidazolecarboxamide formyltransferase, EC 2.1.2.3
   10-Formyltetrahydrofolate + 5-Amino-1-(5-Phospho-D-ribosyl)imidazole-4-carboxamide <=> 5-Formamido-1-(5-phospho-D-ribosyl)imidazole-4-carboxamide + 5,6,7,8-Tetrahydrofolate  (cytosol)
   Genes: purH [Y7U_RS16995]

15. IMP cyclohydrolase, EC 2.1.2.3, 3.5.4.10
   H2O + IMP <=> 5-Formamido-1-(5-phospho-D-ribosyl)imidazole-4-carboxamide  (cytosol)
   Genes: purH [Y7U_RS16995]

16. Dihydoorotic acid dehydrogenase (quinone8)
   (S)-Dihydroorotate + Ubiquinone-8 => Orotate + Ubiquinol-8  (cytosol)
   Genes: Y7U_RS04905

17. Orotidine-5'-phosphate decarboxylase, EC 4.1.1.23
   H+ + Orotidine 5'-phosphate => CO2 + UMP  (cytosol)
   Genes: Y7U_RS06715

18. Phosphoribosylaminoimidazolesuccinocarboxamide synthase, EC 6.3.2.6
   5-amino-1-(5-phospho-D-ribosyl)imidazole-4-carboxylate + L-Aspartate + ATP => (S)-2-[5-Amino-1-(5-phospho-D-ribosyl)imidazole-4-carboxamido]succinate + ADP + H+ + Phosphate  (cytosol)
   Genes: Y7U_RS12910

19. Adenylosuccinate lyase, EC 4.3.2.2
   (S)-2-[5-Amino-1-(5-phospho-D-ribosyl)imidazole-4-carboxamido]succinate <=> 5-Amino-1-(5-Phospho-D-ribosyl)imidazole-4-carboxamide + Fumarate  (cytosol)
   Genes: Y7U_RS05900

20. Adenylsuccinate lyase, EC 4.3.2.2
   N6-(1,2-Dicarboxyethyl)-AMP <=> AMP + Fumarate  (cytosol)
   Genes: Y7U_RS05900

21. Fumarate dependent DHORD, EC 1.3.98.1
   (S)-Dihydroorotate + Fumarate => Orotate + Succinate  (cytosol)

22. Adenylosuccinate synthase, EC 6.3.4.4
   L-Aspartate + GTP + IMP => N6-(1,2-Dicarboxyethyl)-AMP + GDP + 2 H+ + Phosphate  (cytosol)
   Genes: Y7U_RS21735

23. GMP reductase, EC 1.7.1.7
   GMP + 2 H+ + Nicotinamide adenine dinucleotide phosphate - reduced => IMP + Nicotinamide adenine dinucleotide phosphate + Ammonium  (cytosol)
   Genes: Y7U_RS00530

24. IMP dehydrogenase, EC 1.1.1.205
   H2O + IMP + Nicotinamide adenine dinucleotide => H+ + Nicotinamide adenine dinucleotide - reduced + Xanthosine 5'-phosphate  (cytosol)
   Genes: Y7U_RS13080

25. GMP synthase, EC 6.3.5.2
   ATP + L-Glutamine + H2O + Xanthosine 5'-phosphate => AMP + L-Glutamate + GMP + 2 H+ + Diphosphate  (cytosol)
   Genes: guaA [Y7U_RS13075]

Genes: purH, Y7U_RS02675, purE, Y7U_RS05900, Y7U_RS21735, Y7U_RS22070, Y7U_RS22075, pyrG, Y7U_RS04905, Y7U_RS05550, Y7U_RS09710, purN, Y7U_RS12110, Y7U_RS00530, guaA, Y7U_RS06715, pyrE, Y7U_RS17000, Y7U_RS13030, Y7U_RS12910, Y7U_RS13325, Y7U_RS13080

Subsystem: Purine and Pyrimidine Biosynthesis